HO-1 may be involved in diabetic cardiomyopathy by regulating various signaling pathways
Effective protective mechanisms of HO-1 in diabetic complications: a narrative review. Jing-jing Zhang, et al. Cell Death Discov. 2024;10(NA). PMC11466965, F4

The increased expression of HO-1 can be reduced oxidative stress, inflammation, ferroptosis, pyroptosis, and apoptosis, improve myocardial hypertrophy and fibrosis. Notably, HO-1 plays a protective role by enhancing autophagy

Text mining of the figure suggests these Homo sapiens genes: NLRP3, GPX4, BAX, SMAD2, CAT
